TBX10 (Homo sapiens): relations recorded in Comparative Toxicogenomics Database

TBX10 is affected by 2,3,7,8-tetrachlorodibenzodioxine [PMID 20106945]; acrylamide [PMID 32763439]; aflatoxin B1 [PMID 30157460]; atrazine [PMID 22378314]; benzo[a]pyrene [PMID 27901495]; triclosan [PMID 30510588]; valproic acid [PMID 29154799].